MNXR205819: reaction in the MetaNetX namespace

Reaction: ibuprofen-CoA-S form + H2O = ibuprofen + CoA
Mass and charge balanced.
Compounds:
- ibuprofen-CoA-S form (MNXM1560627; vmhM:ibupcoa_S), C34H48N7O17P3S, charge -4, SMILES CC(C)CC1=CC=C(C(C)C(=O)SCCN=C([O-])CCN=C([O-])C(O)C(C)(C)COP(=O)(O)OP(=O)(O)OCC2OC(N3C=NC4=C(N)N=CN=C43)C(O)C2OP(=O)([O-])[O-])C=C1
- H2O (WATER; mnx:WATER), H2O, charge 0, SMILES [H]O[H]
- ibuprofen (MNXM724821; chebi:5855), C13H18O2, charge 0, SMILES CC(C)CC1=CC=C(C(C)C(=O)O)C=C1
- CoA (MNXM727276; chebi:57287), C21H32N7O16P3S, charge -4, SMILES CC(C)(COP(=O)([O-])OP(=O)([O-])OC[C@H]1O[C@@H](N2C=NC3=C2N=CN=C3N)[C@H](O)[C@@H]1OP(=O)([O-])[O-])[C@@H](O)C(=O)NCCC(=O)NCCS

The same reaction in each source database:
- VMH IBUP_SACOT2: Water + ibuprofen-CoA-S form => h + Coenzyme A + ibuprofen-S
